Pglyrp4 (MGI:MGI:2686324)
Organism: Mus musculus
Type: Gene Ontology causal activity model

Annotated activities:
- Pglyrp4 acts causally upstream of or within biological process involved in interaction with host [mutant phenotype: PMID 20709292]
- Pglyrp4 acts causally upstream of or within negative regulation of natural killer cell differentiation [mutant phenotype: PMID 20709292]
- Pglyrp4 acts causally upstream of or within negative regulation of type II interferon production [mutant phenotype: PMID 20709292]